MNXR165154: reaction in the MetaNetX namespace

Reaction: NAD(P) (MNXM137) + catechol (MNXM731896) = NAD(P)H (MNXM162231) + 1H-Indole-3-acetic acid, 2,3-dihydro-3-hydroxy-2-oxo- (MNXM4577) + O2 (MNXM735438)
Not balanced or not checked.
Compounds:
- NAD(P) (MNXM137; metacycM:NAD-P-OR-NOP), C21H25N7O14P2*, charge -1, SMILES [*]O[C@@H]1[C@H](O)[C@@H](COP(=O)([O-])OP(=O)([O-])OC[C@H]2O[C@@H]([N+]3=CC=CC(C(N)=O)=C3)[C@H](O)[C@@H]2O)O[C@H]1N1C=NC2=C(N)N=CN=C21
- catechol (MNXM731896; chebi:18135), C6H6O2, charge 0, SMILES OC1=CC=CC=C1O
- NAD(P)H (MNXM162231; metacycM:NADH-P-OR-NOP), C21H26N7O14P2*, charge -2, SMILES [*]O[C@@H]1[C@H](O)[C@@H](COP(=O)([O-])OP(=O)([O-])OC[C@H]2O[C@@H](N3C=CCC(C(N)=O)=C3)[C@H](O)[C@@H]2O)O[C@H]1N1C=NC2=C1N=CN=C2N
- 1H-Indole-3-acetic acid, 2,3-dihydro-3-hydroxy-2-oxo- (MNXM4577; chebi:181565), C10H9NO4, charge 0, SMILES O=C(O)CC1(O)C(=O)NC2=C1C=CC=C2
- O2 (MNXM735438; chebi:15379), O2, charge 0, SMILES O=O

The same reaction in each source database:
- MetaCyc RXN-20920: 2-(3-hydroxy-2-oxo-1H-indol-3-yl)acetate + dioxygen + NAD(P)H => catechol + NAD(P)+
